MNXR205507: reaction in the MetaNetX namespace

Reaction: (2E,13Z)-eicosadienoyl-CoA + H2O2 = (13Z)-eicosenoyl-CoA + O2
Mass and charge balanced.
Compounds:
- (2E,13Z)-eicosadienoyl-CoA (MNXM1101927; chebi:76562), C41H66N7O17P3S, charge -4, SMILES CCCCCC/C=C\CCCCCCCCC/C=C/C(=O)SCCNC(=O)CCNC(=O)[C@H](O)C(C)(C)COP(=O)([O-])OP(=O)([O-])OC[C@H]1O[C@@H](N2C=NC3=C2N=CN=C3N)[C@H](O)[C@@H]1OP(=O)([O-])[O-]
- H2O2 (MNXM732620; chebi:16240), H2O2, charge 0, SMILES [H]OO[H]
- (13Z)-eicosenoyl-CoA (MNXM146661; chebi:76563), C41H68N7O17P3S, charge -4, SMILES CCCCCC/C=C\CCCCCCCCCCCC(=O)SCCNC(=O)CCNC(=O)[C@H](O)C(C)(C)COP(=O)([O-])OP(=O)([O-])OC[C@H]1O[C@@H](N2C=NC3=C2N=CN=C3N)[C@H](O)[C@@H]1OP(=O)([O-])[O-]
- O2 (MNXM735438; chebi:15379), O2, charge 0, SMILES O=O

The same reaction in each source database:
- VMH HMR_3356: O2 + 13Z-Eicosenoyl Coenzyme A => Hydrogen peroxide + Trans,Cis-2,13-Eicosadienoyl Coenzyme A
